# AmpG (ampG, PA4393); also called ampG

Organism: Pseudomonas aeruginosa PAO1
Location: Cytoplasmic Membrane
General function: response to antibiotic, regulation of beta-lactamase activity
Specific function: transmembrane transporter activity